EC 5.2.1.3: retinal isomerase (BRENDA)
Class: Isomerases > cis-trans-Isomerases > cis-trans Isomerases (only sub-subclass identified to date)
deleted, now covered by EC 1.1.1.300, NADP-retinol dehydrogenase; EC 2.3.1.135, phosphatidylcholine—retinol O-acyltransferase; EC 3.1.1.64, retinoid isomerohydrolase; and EC 1.1.1.315, 11-cis-retinol dehydrogenase